Reaction: alpha-D-glucose + D-cellobiose = D-cellotriose + H2O
Mass and charge balanced.

The same reaction in each source database:
- ModelSEED: H2O + Cellotriose = CELB + alpha-D-Glucose

Names: R06105; glucan 1,4-beta-glucosidase
EC numbers: 3.2.1.74 (glucan 1,4-beta-glucosidase)
Source identifiers: ModelSEED rxn15587
MetaNetX MNXR173470
